Organism: Serratia proteamaculans (strain 568)

Member: Phosphatidylglycerol--prolipoprotein diacylglyceryl transferase, gene lgt (Spro_3822), UniProt A8GIH8, EC 2.5.1.145
  L-cysteinyl-[prolipoprotein] + a 1,2-diacyl-sn-glycero-3-phospho-(1'-sn-glycerol) = an S-1,2-diacyl-sn-glyceryl-L-cysteinyl-[prolipoprotein] + sn-glycerol 1-phosphate + H(+) [RHEA:56712]
  Location: Cell inner membrane; Multi-pass membrane protein
  Evidence for the pathway: by sequence model

Pathway: lipoprotein biosynthesis (diacylglyceryl transfer) (protein modification) in Serratia proteamaculans (strain 568).
